Pathway: phospholipid metabolism
Organism: Idiomarina loihiensis (strain ATCC BAA-735 / DSM 15497 / L2-TR)

Class: Lipid metabolism

Member: Phosphate acyltransferase, gene plsX (IL1343), UniProt Q5QZ38, EC 2.3.1.274
  a fatty acyl-[ACP] + phosphate = an acyl phosphate + holo-[ACP] [RHEA:42292]
  Location: Cytoplasm
  Function: Catalyzes the reversible formation of acyl-phosphate (acyl-PO(4)) from acyl-[acyl-carrier-protein] (acyl-ACP). This enzyme utilizes acyl-ACP as fatty acyl donor, but not acyl-CoA.
  Evidence for the pathway: by sequence model
Member: Glycerol-3-phosphate acyltransferase, gene plsY (IL1969), UniProt Q5QY47, EC 2.3.1.275
  an acyl phosphate + sn-glycerol 3-phosphate = a 1-acyl-sn-glycero-3-phosphate + phosphate [RHEA:34075]
  Location: Cell inner membrane; Multi-pass membrane protein
  Function: Catalyzes the transfer of an acyl group from acyl-phosphate (acyl-PO(4)) to glycerol-3-phosphate (G3P) to form lysophosphatidic acid (LPA). This enzyme utilizes acyl-phosphate as fatty acyl donor, but not acyl-CoA or acyl-ACP.
  Evidence for the pathway: by sequence model
